Complex: CCT-Prefoldin complex, CCT6B variant
Organism: Mammalia
Source: CORUM 5.0

Subunits:
1. CCT2
2. CCT3
3. CCT4
4. CCT5
5. CCT6B
6. CCT7
7. CCT8
8. PFDN1
9. PFDN2
10. PFDN4
11. PFDN5
12. PFDN6
13. TCP1
14. VBP1